Curated chemical-gene interactions, Comparative Toxicogenomics Database
Organism: Capra hircus

Interactions in context:
- the compound analog inhibits the reaction [Zearalenone results in increased expression of CASP3 protein] (PMID 28011299)

Compound: benzyloxycarbonyl-valyl-alanyl-aspartyl-fluoromethane (MeSH C103712)
